RHEA:63832: capsaicin synthase

Enzyme classification: EC 2.3.2.35, capsaicin synthase
Equation: vanillylamine + (6E)-8-methylnon-6-enoyl-CoA = capsaicin + CoA + H(+)
Left side:
- vanillylamine [vanillylamine(1+)]: CHEBI:149596; formula C8H12NO2, charge 1; SMILES COc1cc(C[NH3+])ccc1O
- (6E)-8-methylnon-6-enoyl-CoA [(6E)-8-methylnon-6-enoyl-CoA(4−)]: CHEBI:149597; formula C31H48N7O17P3S, charge -4; SMILES CC(C)/C=C/CCCCC(=O)SCCNC(=O)CCNC(=O)[C@H](O)C(C)(C)COP(=O)([O-])OP(=O)([O-])OC[C@H]1O[C@@H](n2cnc3c(N)ncnc32)[C@H](O)[C@@H]1OP(=O)([O-])[O-]
Right side:
- capsaicin: CHEBI:3374; formula C18H27NO3, charge 0; SMILES COc1cc(CNC(=O)CCCC/C=C/C(C)C)ccc1O
- CoA [coenzyme A(4−)]: CHEBI:57287; formula C21H32N7O16P3S, charge -4; SMILES CC(C)(COP(=O)([O-])OP(=O)([O-])OC[C@H]1O[C@@H](n2cnc3c(N)ncnc32)[C@H](O)[C@@H]1OP(=O)([O-])[O-])[C@@H](O)C(=O)NCCC(=O)NCCS
- H(+) [hydron]: CHEBI:15378; formula H, charge 1; SMILES [H+]
Reaction SMILES (left to right): COC1=C(O)C=CC(C[NH3+])=C1.CC(C)/C=C/CCCCC(=O)SCCNC(=O)CCNC(=O)[C@H](O)C(C)(C)COP(=O)([O-])OP(=O)([O-])OC[C@H]1O[C@@H](N2C=NC3=C2N=CN=C3N)[C@H](O)[C@@H]1OP(=O)([O-])[O-]>>COC1=C(O)C=CC(CNC(=O)CCCC/C=C/C(C)C)=C1.CC(C)(COP(=O)([O-])OP(=O)([O-])OC[C@H]1O[C@@H](N2C=NC3=C2N=CN=C3N)[C@H](O)[C@@H]1OP(=O)([O-])[O-])[C@@H](O)C(=O)NCCC(=O)NCCS.[H+]
Status: approved, chemically balanced.
Cross-references: MetaCyc RXN-8927

Enzymes curated in Swiss-Prot (3 proteins, 3 organisms):
- Capsicum annuum (Capsicum pepper): PUN1, Acyltransferase Pun1 (D2Y3X2; physiological direction left-to-right; experimental; PMID:25884984, PMID:36296471)
- Capsicum chinense (Scotch bonnet) (Bonnet pepper): PUN1, Acyltransferase Pun1 (A0A2G3D6U1; physiological direction left-to-right; by similarity)
- Capsicum frutescens (Cayenne pepper) (Tabasco pepper): PUN1, Acyltransferase Pun1 (Q58VT1; physiological direction left-to-right; by similarity)

Literature: PMID:12175073, PMID:15918882, PMID:24441736, PMID:25884984
